# Lysophosphatidic Acid LPA6 Signalling (SMP0063759, PW064749)

Organism: Homo sapiens
Category: Protein Pathway / Immunological; Gene Regulatory; Cytokine Signaling; Cytoskeletal Signaling; Kinase Signaling; Cellular Response

## Description
Lysophosphatidic acid (LPA) is a water-soluble phospholipid derivative and a potent signalling molecule that binds to six known lysophosphatidic acid receptors (LPARs), named LPA1-LPA6. All six receptors belong to the G protein-coupled receptor (GPCR) superfamily which initiates intracellular signalling cascades via four G protein classes differentiated by their α subunit type: Gαs, Gαi/o, Gαq/11, Gα12/13. GPCRs mediate a wide range of biological processes, including cell survival, proliferation, migration, and differentiation, vascular regulation, and cytokine release. Due to LPA's physiological importance, abnormal LPA signalling likely contributes to the pathophysiology of many diseases. LPA biosynthesis proceeds through two major pathways: (1) the conversion of lysophospholipids (e.g. LPC, LPE, LPS) into LPA via autotaxin (ATX/Enpp2) and (2) the conversion of phosphatidic acid (PA) into LPA via phospholipase A1 or A2 (PLA1/PLA2). The binding of LPA to an LPAR allosterically activates the heterotrimeric G protein by exchanging GDP for GTP at the G protein's alpha subunit. This results in the dissociation of a Gα-GTP monomer and a Gβγ dimer from the receptor which allows both complexes to begin signalling cascades via downstream effectors. LPA1 signalling has been implicated in important processes such as cell survival, proliferation, adhesion, migration, immune function, and myelination. This receptor can couple with the G proteins Gαi/o, Gαq/11, and Gα12/13. The Gαi/o subunit inhibits the enzyme adenylyl cyclase (AC) which catalyzes the production of the important secondary messenger 3',5'-cyclic AMP (cAMP) from adenosine triphosphate (ATP). Other downstream effectors of Gαi/o include the MAPK/ERK pathway, the PI3K/Akt pathway, and P13K/Rac signalling. The Gαq/11 subunit activates phospholipase C (PLC) which cleaves the membrane lipid phosphatidylinositol 4,5-bisphosphate (PIP2) into the secondary messengers inositol 1,4,5-trisphosphate (IP3) and diacylglycerol (DAG). IP3 diffuses through the cytoplasm to the ER and binds to the inositol 1,4,5-trisphosphate (Ins3P) receptor, releasing calcium from the endoplasmic reticulum into the cytoplasm. Both calcium and DAG activate the kinase activity of protein kinase C beta (PKC). Among many other functions, PKC activates NF-κB. This leads to increased antigen presentation and increased expression of pro-inflammatory cytokines, cell adhesion molecules, and chemotactic factors. The Gα12/13 subunit regulates cell motility and cytoskeletal remodelling by activating the Rho/ROCK and Rho/SRF pathways.

## Proteins
Gβ (GNB1, P62873); Ras; RAF; MEK; MAPK; Serum response factor (SRF, P11831); Guanine nucleotide-binding protein G(s) subunit alpha isoforms XLas (GNAS, Q5JWF2); Adenylate cyclase type 1 (ADCY1, Q08828); RAC-alpha serine/threonine-protein kinase (AKT1, P31749); Lysophosphatidic acid receptor 6 (LPAR6, P43657); Gγ (GNG2, P59768); Rho-associated protein kinase 1 (ROCK1, Q13464); PI3K; NF-κB; Rac; Rho; Gα; Gαi/o; Gα12/13; Adenylyl cyclase

## Metabolites
Adenosine triphosphate; Guanosine diphosphate; Guanosine triphosphate; Lysophosphatidic acid; Pyrophosphate; cAMP

## Reactions and transport
1. Adenosine triphosphate => cAMP + Pyrophosphate; enzyme: Adenylate cyclase type 1 (ADCY1); EC 4.6.1.1; in Cytoplasm
2. Gα_Guanosine diphosphate_Gβγ (Homo sapiens)_Lysophosphatidic acid receptor 6 (Homo sapiens) (GNB1, GNG2, LPAR6) => Guanosine triphosphate_Gα + Lysophosphatidic acid_Lysophosphatidic acid receptor 6 (Homo sapiens) (LPAR6) + Gβγ (GNB1, GNG2); in Cell Membrane

## Regulation
[Guanosine triphosphate:Gαi/o] inhibits (-) Adenylyl cyclase
Ras activates (+) RAF
[Guanosine triphosphate:Gαi/o] activates (+) PI3K
[Guanosine triphosphate:Gαi/o] activates (+) Ras
MEK activates (+) MAPK
RAC-alpha serine/threonine-protein kinase (AKT1) activates (+) NF-κB
RAF activates (+) MEK
PI3K activates (+) RAC-alpha serine/threonine-protein kinase (AKT1)
[Guanosine triphosphate:Gα12/13] activates (+) Rho
PI3K activates (+) Rac
Rho activates (+) Serum response factor (SRF)
Rho activates (+) Rho-associated protein kinase 1 (ROCK1)
Rho-associated protein kinase 1 (ROCK1) activates (+) NF-κB
Gαs activates (+) Adenylyl cyclase
Lysophosphatidic acid activates (+) [Gα:Guanosine diphosphate:Gβγ:Lysophosphatidic acid receptor 6]

## Linked pathways
Phospholipid Biosynthesis (SMP0000025) via Lysophosphatidic acid

## References
PMID 25593637, PMID 26594106, PMID 20055701, PMID 24643338, PMID 24482543, PMID 12853948, PMID 12690205